Organism: Homo sapiens

Regulation collected from pathway and interaction resources:
1. AR (Androgen receptor) regulates transcription of [this gene product] [HTRIdb; PMID 20610535]
2. FOXP3 (Forkhead box protein P3) regulates transcription of [this gene product] [HTRIdb; PMID 20554955]
3. HIF1A (Hypoxia-inducible factor 1-alpha) regulates transcription of [this gene product] [HTRIdb; PMID 19828020]

Intercellular roles and location: intracellular

Target: MIX23
Identifier: Q4VC31
Protein name: Protein MIX23